# dre-miR-214

Organism: Danio rerio
Source: miRTarBase
Content: experimentally tested microRNA to target interactions; genes are those of the organism named

Repressed targets with strong evidence (2):
- sufu (suppressor of fused homolog (Drosophila)): GFP reporter assay, Immunohistochemistry, In situ hybridization, Northern blot, Western blot (site UUUUCAACAGUCUCACUGCUGU, UUUUAAAUCACUACACUGCCUGU); PMID 17220889
- disp2 (dispatched RND transporter family member 2): GFP reporter assay, Western blot (site CACUUGUUGAACAAUUGUGCCUGUUCUUU, GCUUGCUACUGUGGCUAUAACUGUUCUAC); GFP reporter assay, Western blot, Other; PMID 18583362, 18593362
